MNXR117023: 16S rRNA (guanine1207-N2)-methyltransferase

Reaction: S-adenosyl-L-homocysteine + an N2-methylguanine1207 in 16S rRNA + H(+) = S-adenosyl-L-methionine + a guanine1207 in 16S rRNA
Mass and charge balanced.
Compounds:
- S-adenosyl-L-homocysteine (MNXM1102167; chebi:57856), C14H20N6O5S, charge 0, SMILES NC1=NC=NC2=C1N=CN2[C@@H]1O[C@H](CSCC[C@H]([NH3+])C(=O)[O-])[C@@H](O)[C@H]1O
- an N2-methylguanine1207 in 16S rRNA (MNXM14039; metacycM:16S-rRNA-N2-methylguanine1207), C11H13N5O11P2*2, charge -2, SMILES [*]OP(=O)([O-])OC[C@H]1O[C@@H](N2C=NC3=C2N=C(NC)NC3=O)[C@H](O)[C@@H]1OP(=O)([O-])O[*]
- H(+) (MNXM1; mnx:PROTON), H, charge 1, SMILES [H+]
- S-adenosyl-L-methionine (MNXM1363767; chebi:59789), C15H23N6O5S, charge 1, SMILES C[S+](CC[C@H]([NH3+])C(=O)[O-])C[C@H]1O[C@@H](N2C=NC3=C2N=CN=C3N)[C@H](O)[C@@H]1O
- a guanine1207 in 16S rRNA (MNXM14033; metacycM:16S-rRNA-guanine-1207), C10H11N5O11P2*2, charge -2, SMILES [*]OP(=O)([O-])OC[C@H]1O[C@@H](N2C=NC3=C2N=C(N)NC3=O)[C@H](O)[C@@H]1OP(=O)([O-])O[*]
EC numbers: 2.1.1.172 (16S rRNA (guanine(1207)-N(2))-methyltransferase)

The same reaction in each source database:
- MetaCyc RXN-11576: S-adenosyl-L-methionine + a guanine1207 in 16S rRNA => S-adenosyl-L-homocysteine + an N2-methylguanine1207 in 16S rRNA + H+
- ModelSEED rxn21965 (16S rRNA (guanine1207-N2)-methyltransferase; RXN-11576.c; S-adenosyl-L-methionine:16S rRNA (guanine1207-N2)-methyltransferase; m2G1207 methyltransferase): S-Adenosyl-L-methionine + 16S-rRNA-guanine-1207 = S-Adenosyl-homocysteine + H+ + 16S-rRNA-N2-methylguanine1207
